# ATP-dependent RNA helicase DHX58
KEGG ortholog K12649
Symbol: DHX58, LGP2
EC: 5.6.2.6

## Pathways
* RIG-I-like receptor signaling pathway (map04622)

## Functional classification
* KEGG Orthology (KO) > Brite Hierarchies > Protein families: signaling and cellular processes > Pattern recognition receptors
* Enzymes > 5. Isomerases > 5.6  Isomerases altering macromolecular conformation > 5.6.2  Enzymes altering nucleic acid conformation > 5.6.2.6  RNA 3'-5' helicase
* Pattern recognition receptors > Cytoplasmic pattern recognition receptors > RIG-I-like receptors

## Genes in model organisms
* Homo sapiens (human): DHX58
* Mus musculus (house mouse): Dhx58
* Rattus norvegicus (rat): Dhx58
* Danio rerio (zebrafish): dhx58

## Cross-references
* GO: 0034458

## References
* Yoneyama M et al. Shared and unique functions of the DExD/H-box helicases RIG-I, MDA5, and LGP2 in antiviral innate immunity. J Immunol 175:2851-8 (2005) doi:10.4049/jimmunol.175.5.2851
